Pindolol
Oryctolagus cuniculus, Comparative Toxicogenomics Database, MeSH D010869

Pindolol binds to protein:
- ADRB1, ADRB2 (PMID 2462161)

Interactions in context:
- Pindolol inhibits the reaction [CGP 12177 binds to ADRB1 protein] (PMID 2462161)
- Pindolol inhibits the reaction [Dihydroalprenolol binds to ADRB1 protein] (PMID 2462161)
- Pindolol inhibits the reaction [CGP 12177 binds to ADRB2 protein] (PMID 2462161)
- Pindolol inhibits the reaction [Dihydroalprenolol binds to ADRB2 protein] (PMID 2462161)
